m-xylene degradation (anaerobic) (MetaCyc pathway)

4 reactions in ModelSEED biochemistry, ordered through shared intermediates.

1. Fumarate + m-Xylene <=> (3-methylbenzyl)succinate
  RXN-942.c, rxn25560; dG'0 -10.3 +/- 0.5 kcal/mol (eQuilibrator)
2. Succinyl-CoA + (3-methylbenzyl)succinate <=> Succinate + (3-methylbenzyl)succinyl-CoA
  RXN-943.c, rxn25563; dG'0 -0.2 +/- 0.4 kcal/mol (eQuilibrator)
3. (3-methylbenzyl)succinyl-CoA + Acceptor <=> (3-methylphenyl)itaconyl-CoA + Donor-H2
  RXN-944.c, rxn25570
4. H2O + CoA + (3-methylphenyl)itaconyl-CoA + Acceptor <=> Succinyl-CoA + 3-methylbenzoyl-CoA + Donor-H2
  RXN-945.c, rxn25579

Classes: Aromatic Compound Degradation; Degradation/Utilization/Assimilation